Ligand: INHBB+INHA
Organism: Homo sapiens

Receptors in cell-cell communication lists:
ACVR1+ACVR2A: listed by CellPhoneDB v5; Signaling by Inhibin/Activin; ligand-receptor; PMID 22710174, 22991378
ACVR1+ACVR2B: listed by CellPhoneDB v5; Signaling by Inhibin/Activin; ligand-receptor; PMID 22710174, 22991378
ACVR1B+ACVR2A: listed by CellPhoneDB v5; Signaling by Inhibin/Activin; ligand-receptor; PMID 22710174, 22991378
ACVR1B+ACVR2B: listed by CellPhoneDB v5; Signaling by Inhibin/Activin; ligand-receptor; PMID 22710174, 22991378
ACVR1C+ACVR2A: listed by CellPhoneDB v5; Signaling by Inhibin/Activin; ligand-receptor; PMID 22710174, 22991378
ACVR1C+ACVR2B: listed by CellPhoneDB v5; Signaling by Inhibin/Activin; ligand-receptor; PMID 22710174, 22991378